Drug: Minaprine (USAN/INN)
KEGG drug D05039
Also called: Cantor (TN)

## Properties
- Formula: C17H22N4O
- Exact mass: 298.1794
- Mol weight: 298.3828

## Efficacy
- Antidepressant, Monoamine oxidase A (MAO-A) inhibitor

## Targets
- MAOA

## Pathways of the targets
- Serotonergic synapse (hsa04726)
- Dopaminergic synapse (hsa04728)

## Metabolism
- Enzyme: CYP2D6

## Interactions
- Drug interaction

## Class
- Neuropsychiatric agent
- DG01568  MAO inhibitor
- DG01558  Monoamine oxidase A inhibitor
- Metabolizing enzyme substrate
- DG01644  CYP2D6 substrate

## Classification
- Anatomical Therapeutic Chemical (ATC) classification > N NERVOUS SYSTEM > N06 PSYCHOANALEPTICS > N06A ANTIDEPRESSANTS > N06AX Other antidepressants > N06AX07 Minaprine
- Drug groups > Neuropsychiatric agent > DG01568  MAO inhibitor > DG01558  Monoamine oxidase A inhibitor > DG00954  Minaprine
- Drug groups > Metabolizing enzyme substrate > DG01644  CYP2D6 substrate > DG00954  Minaprine
- Target-based classification of drugs > Enzymes > Oxidoreductases (EC1) > Amine oxidases > MAOA
- Drug metabolizing enzymes and transporters [br08309.html] > Drug metabolizing enzymes

## Comment
- ATC code: N06AX07
- Chemical structure group: DG00954

## Cross-references
- CAS: 25905-77-5
- PubChem: 47206766
- ChEBI: 51038
- LigandBox: D05039
- NIKKAJI: J216.777H
